RHEA:75587: 11-O-acetylcyathatriol + UDP-alpha-D-glucose = erinacine Q2 + UDP + H(+)

Left side:
- 11-O-acetylcyathatriol: CHEBI:194354; formula C22H34O4, charge 0; SMILES CC(=O)O[C@@H]1C[C@@H]2C3=C(C(C)C)CC[C@]3(C)CC[C@@]2(C)[C@@H](O)C=C1CO
- UDP-alpha-D-glucose [UDP-α-D-glucose(2−)]: CHEBI:58885; formula C15H22N2O17P2, charge -2; SMILES O=c1ccn([C@@H]2O[C@H](COP(=O)([O-])OP(=O)([O-])O[C@H]3O[C@H](CO)[C@@H](O)[C@H](O)[C@H]3O)[C@@H](O)[C@H]2O)c(=O)[nH]1
Right side:
- erinacine Q2: CHEBI:194356; formula C28H44O9, charge 0; SMILES CC(=O)O[C@@H]1C[C@@H]2C3=C(C(C)C)CC[C@]3(C)CC[C@@]2(C)[C@@H](O[C@@H]2O[C@H](CO)[C@@H](O)[C@H](O)[C@H]2O)C=C1CO
- UDP [UDP(3−)]: CHEBI:58223; formula C9H11N2O12P2, charge -3; SMILES O=c1ccn([C@@H]2O[C@H](COP(=O)([O-])OP(=O)([O-])[O-])[C@@H](O)[C@H]2O)c(=O)[nH]1
- H(+) [hydron]: CHEBI:15378; formula H, charge 1; SMILES [H+]
Reaction SMILES (left to right): [H][C@]12C[C@@H](OC(C)=O)C(CO)=C[C@H](O)[C@]1(C)CC[C@@]1(C)CCC(C(C)C)=C12.O=C1C=CN([C@@H]2O[C@H](COP(=O)([O-])OP(=O)([O-])O[C@H]3O[C@H](CO)[C@@H](O)[C@H](O)[C@H]3O)[C@@H](O)[C@H]2O)C(=O)N1>>[H][C@]12C[C@@H](OC(C)=O)C(CO)=C[C@H](O[C@@H]3O[C@H](CO)[C@@H](O)[C@H](O)[C@H]3O)[C@]1(C)CC[C@@]1(C)CCC(C(C)C)=C12.O=C1C=CN([C@@H]2O[C@H](COP(=O)([O-])OP(=O)([O-])[O-])[C@@H](O)[C@H]2O)C(=O)N1.[H+]
Status: approved, chemically balanced.

Enzymes curated in Swiss-Prot (1 proteins, 1 organisms):
- Hericium erinaceus (Lion's mane mushroom) (Hydnum erinaceus): eriJ, UDP-glycosyltransferase eriJ (A0A1V0QSE8; physiological direction left-to-right; experimental; PMID:31535864)

Literature: PMID:31535864
